ModelSEED biochemistry: compounds

3-Aza-A-homocholest-4a-en-4-one (cpd10942): formula C27H45NO, charge 0, mass 399.0; SMILES CC(C)CCC[C@@H](C)[C@H]1CC[C@H]2[C@@H]3CCC4=CC(=O)NCC[C@]4(C)[C@H]3CC[C@]12C; InChIKey FKEMOURCBNXSDQ-HZPUXBNGSA-N; KEGG C15251
4,5alpha-Dihydro-4alpha-methyltestosterone (cpd10943): formula C20H32O2, charge 0, mass 304.0; SMILES C[C@@H]1C(=O)CC[C@]2(C)[C@H]3CC[C@]4(C)[C@@H](O)CC[C@H]4[C@@H]3CC[C@@H]12; InChIKey XHGXHTGXZKYMDE-VDBAHQDGSA-N; synonyms 17beta-Hydroxy-4alpha-methyl-5alpha-androstan-3-one; KEGG C15252
16beta-Fluorotestosterone propionate (cpd10944): formula C22H31FO3, charge 0, mass 362.0; SMILES CCC(=O)O[C@H]1[C@@H](F)C[C@H]2[C@@H]3CC=C4CC(=O)CC[C@]4(C)[C@H]3CC[C@@]21C; InChIKey WOHSUSHFQWYZRL-RNXAVOFCSA-N; synonyms 16beta-Fluoro-17beta-hydroxyandrost-4-en-3-one propionate; KEGG C15253
3-Allyloxyestriol (cpd10945): formula C21H28O3, charge 0, mass 328.0; SMILES C=CCOc1ccc2c(c1)CC[C@@H]1[C@@H]2CC[C@]2(C)[C@@H](O)[C@H](O)C[C@@H]12; InChIKey GVKVGOGUDSJCLX-YQPXSLGVSA-N; synonyms 3-(2-Propenyloxy)estra-1,3,5(10)-triene-16alpha,17beta-diol; 3-(Allyloxy)estra-1,3,5(10)-triene-16alpha,17beta-diol; KEGG C15254
1-Methylestra-1,3,5(10),6-tetraene-3,17beta-diol (cpd10946): formula C19H24O2, charge 0, mass 284.0; SMILES Cc1cc(O)cc2c1[C@H]1CC[C@]3(C)[C@@H](O)CC[C@H]3[C@@H]1C=C2; InChIKey WCHXTGUTQVBYIP-QSUVVDIXSA-N; KEGG C15255
6alpha-Fluoro-17-hydroxycorticosterone 21-acetate (cpd10947): formula C23H31FO6, charge 0, mass 422.0; SMILES CC(=O)OCC(=O)[C@@]1(O)CC[C@H]2[C@@H]3C[C@H](F)C4=CC(=O)CC[C@]4(C)[C@H]3[C@@H](O)C[C@@]21C; InChIKey IXQXTLBVUAXXNT-APRQOCPKSA-N; synonyms 6alpha-Fluoro-11beta,17,21-trihydroxypregn-4-ene-3,20-dione 21-acetate; KEGG C15256
Prenortestosterone (cpd10948): formula C18H26O2, charge 0, mass 274.0; SMILES C[C@]12CC[C@@H]3C4=C(CC[C@H]3[C@@H]1CC[C@@H]2O)CC(=O)CC4; InChIKey BAZGVDKAIHZPOH-ZBRFXRBCSA-N; synonyms 17beta-Hydroxyestr-5(10)-en-3-one; KEGG C15257
2alpha-Methyl-19-nortestosterone (cpd10949): formula C19H28O2, charge 0, mass 288.0; SMILES C[C@@H]1C[C@H]2C(=CC1=O)CC[C@@H]1[C@@H]2CC[C@]2(C)[C@@H](O)CC[C@@H]12; InChIKey KJERLNHLVKUCEM-VMBOHXENSA-N; synonyms 17beta-Hydroxy-2alpha-methylestr-4-en-3-one; KEGG C15258
2alpha,17-Dimethyl-19-nortestosterone (cpd10950): formula C20H30O2, charge 0, mass 302.0; SMILES C[C@@H]1C[C@H]2C(=CC1=O)CC[C@@H]1[C@@H]2CC[C@@]2(C)[C@H]1CC[C@]2(C)O; InChIKey JQIGNJUHWXILBM-OHLKBTDQSA-N; synonyms 17beta-Hydroxy-2alpha,17-dimethylestr-4-en-3-one; KEGG C15259
5beta-Pregn-11-ene-3,20-dione (cpd10951): formula C21H30O2, charge 0, mass 314.0; SMILES CC(=O)[C@H]1CC[C@H]2[C@@H]3CC[C@@H]4CC(=O)CC[C@]4(C)[C@H]3C=C[C@]12C; InChIKey ZQTJQOPWOKKYDC-XWOJZHJZSA-N; KEGG C15260
16beta-Estradiol (cpd10952): formula C18H24O2, charge 0, mass 272.0; SMILES C[C@]12CC[C@@H]3c4ccc(O)cc4CC[C@H]3[C@@H]1C[C@H](O)C2; InChIKey DVMAUGGKVWJBDV-IREHDKGXSA-N; synonyms Estra-1,3,5(10)-triene-3,16beta-diol; KEGG C15261
16beta-Estradiol-3-methyl ether (cpd10953): formula C20H28O, charge 0, mass 284.0; SMILES COc1ccc2c(c1)CC[C@@H]1[C@@H]2CC[C@]2(C)C[C@@H](C)C[C@@H]12; InChIKey SJXGJPUURFDYMO-WWYBLAPGSA-N; synonyms 3-Methoxyestra-1,3,5(10)-trien-16beta-ol; KEGG C15262
A-Norprogesterone (cpd10954): formula C20H28O2, charge 0, mass 300.0; SMILES CC(=O)[C@H]1CC[C@H]2[C@@H]3CC=C4CC(=O)C[C@]4(C)[C@H]3CC[C@]12C; InChIKey JUHBHSFMROGKJX-APNJTCTJSA-N; synonyms A-Norpregn-3(5)-ene-2,20-dione; KEGG C15263
17beta-Acetoxy-5alpha-androstane (cpd10955): formula C21H34O2, charge 0, mass 318.0; SMILES CC(=O)O[C@H]1CC[C@H]2[C@@H]3CC[C@H]4CCCC[C@]4(C)[C@H]3CC[C@]12C; InChIKey QRRJQHVSHGOFLL-MQWPULPWSA-N; synonyms 17beta-Hydroxy-5alpha-androstane acetate; KEGG C15264
16beta-Methylprogesterone (cpd10956): formula C22H32O2, charge 0, mass 328.0; SMILES CC(=O)[C@H]1[C@@H](C)C[C@H]2[C@@H]3CC=C4CC(=O)CC[C@]4(C)[C@H]3CC[C@@]21C; InChIKey HVIVDPYRAVUDEJ-HQJDTPGISA-N; synonyms 16beta-Methylpregn-4-ene-3,20-dione; KEGG C15265
D-Homotestosterone propionate (cpd10957): formula C23H34O3, charge 0, mass 358.0; SMILES CCC(=O)O[C@H]1CCC[C@H]2[C@@H]3CC=C4CC(=O)CC[C@]4(C)[C@H]3CC[C@]12C; InChIKey KQMTXMLTIPXLJK-WAUHAFJUSA-N; synonyms 17abeta-Hydroxy-D-homoandrost-4-en-3-one propionate; KEGG C15266
(17Z)-3,11-Dioxopregna-4,17(20)-dien-21-oic acid methyl ester (cpd10958): formula C22H28O4, charge 0, mass 356.0; SMILES COC(=O)/C=C1/CC[C@H]2[C@@H]3CC=C4CC(=O)CC[C@]4(C)[C@H]3C(=O)C[C@]12C; InChIKey QJUHQRNJJQZXAY-FLMHVLNXSA-N; KEGG C15267
trans-4-Nitrostilbene oxide (cpd10959): formula C14H11NO3, charge 0, mass 241.0; SMILES O=[N+]([O-])c1ccc([C@@H]2O[C@H]2c2ccccc2)cc1; InChIKey YUZKNYLREGXARL-KBPBESRZSA-N; synonyms trans- alpha,alpha'-Epoxy-4-nitrobibenzyl; trans-2-(4-Nitrophenyl)-3-phenyloxirane; KEGG C15268
9-Fluoro-2alpha-methylcortisol 21-acetate (cpd10960): formula C24H33FO6, charge 0, mass 436.0; SMILES CC(=O)OCC(=O)[C@@]1(O)CC[C@H]2[C@@H]3CC=C4CC(=O)[C@H](C)C[C@]4(C)[C@@]3(F)[C@@H](O)C[C@@]21C; InChIKey UUBQHDATTSJRIV-IJUIUGIXSA-N; synonyms 9-Fluoro-11beta,17,21-trihydroxy-2alpha-methylpregn-4-ene-3,20-dione 21-acetate; KEGG C15269
Cycloguanil hydrochloride (cpd10961): formula C11H15Cl2N5, charge 0, mass 251.0; SMILES CC1(C)N=C(N)[NH+]=C(N)N1c1ccc(Cl)cc1.[Cl-]; InChIKey MOUAPRKJJUXEIE-UHFFFAOYSA-N; synonyms 1-(4-Chlorophenyl)-1,6-dihydro-6,6-dimethyl-1,3,5-triazine-2,4- diamine monohydrochloride; 1-(4-Chlorophenyl)-1,6-dihydro-6,6-dimethyl-1,3,5-triazine-2,4-diamine monohydrochloride; KEGG C15270
9-Fluoro-2alpha-methyl-11-oxoprogesterone (cpd10962): formula C22H29FO3, charge 0, mass 360.0; SMILES CC(=O)[C@H]1CC[C@H]2[C@@H]3CC=C4CC(=O)[C@H](C)C[C@]4(C)[C@@]3(F)C(=O)C[C@]12C; InChIKey WITWTZILKCHZKX-ROXMKHFISA-N; synonyms 9-Fluoro-2alpha-methylpregn-4-ene-3,11,20-trione; KEGG C15271
3alpha,12alpha-Dihydroxy-5beta-pregnan-20-one diacetate (cpd10963): formula C25H38O5, charge 0, mass 418.0; SMILES CC(=O)O[C@@H]1CC[C@@]2(C)[C@H](CC[C@@H]3[C@@H]2C[C@H](OC(C)=O)[C@]2(C)[C@@H](C(C)=O)CC[C@@H]32)C1; InChIKey VYZPGMGWYUEREY-LCLDLZHKSA-N; KEGG C15272
17beta-Hydroxy-5alpha-androst-1-en-3-one propionate (cpd10964): formula C22H32O3, charge 0, mass 344.0; SMILES CCC(=O)O[C@H]1CC[C@H]2[C@@H]3CC[C@H]4CC(=O)C=C[C@]4(C)[C@H]3CC[C@]12C; InChIKey YGMDGLJSAVHRSV-GRPBBMKTSA-N; KEGG C15273
Allobetulin (cpd10965): formula C30H50O2, charge 0, mass 442.0; SMILES CC1(C)CC[C@]23CC[C@]4(C)C(CC[C@@H]5[C@@]6(C)CC[C@H](O)C(C)(C)[C@@H]6CC[C@]54C)[C@H]2[C@@H]1OC3; InChIKey BZNIIOGSANMIET-XJUMQWHQSA-N; synonyms 19beta,28-Epoxy-18alpha-oleanan-3beta-ol; Allobetulinol; KEGG C15274
17-Hydroxy-6alpha-methylcorticosterone 21-acetate (cpd10966): formula C24H34O6, charge 0, mass 418.0; SMILES CC(=O)OCC(=O)[C@@]1(O)CC[C@H]2[C@@H]3C[C@H](C)C4=CC(=O)CC[C@]4(C)[C@H]3[C@@H](O)C[C@@]21C; InChIKey ZWEFPCOQVDIOJD-LFYFAGGJSA-N; synonyms 21-Acetoxy-11beta,17-dihydroxy-6alpha-methylpregn-4-ene-3,20-dione; KEGG C15275
2alpha-Fluorotestosterone (cpd10967): formula C19H27FO2, charge 0, mass 306.0; SMILES C[C@]12CC[C@H]3[C@@H](CC=C4CC(=O)[C@H](F)C[C@@]43C)[C@@H]1CC[C@@H]2O; InChIKey RCSYDXWKJXQBLI-JIEICEMKSA-N; synonyms 2alpha-Fluoro-17beta-hydroxyandrost-4-en-3-one; KEGG C15276
3-Hydroxy-19-norpregna-1,3,5(10)-trien-20-one (cpd10968): formula C20H26O2, charge 0, mass 298.0; SMILES CC(=O)[C@H]1CC[C@H]2[C@@H]3CCc4cc(O)ccc4[C@H]3CC[C@]12C; InChIKey HREDZMAPXFYEQW-LTFPLMDUSA-N; KEGG C15277
4,4'-isobutylidenediphenol (cpd10969): formula C16H18O2, charge 0, mass 242.0; SMILES CC(C)C(c1ccc(O)cc1)c1ccc(O)cc1; InChIKey ZGZVGZCIFZBNCN-UHFFFAOYSA-N; synonyms 4,4'-(2-Methylpropylidene)bisphenol; KEGG C15278
Benzythioguanine (cpd10970): formula C12H11N5S, charge 0, mass 257.0; SMILES Nc1nc(SCc2ccccc2)c2[nH]cnc2n1; InChIKey JQMGATKUPCKDEG-UHFFFAOYSA-N; synonyms 2-Amino-6-(benzylthio)purine; 6-Benzylthioguanine; KEGG C15279
16alpha,17-Isopropylidenedioxy-6alpha-methylprogesterone (cpd10971): formula C25H36O4, charge 0, mass 400.0; SMILES CC(=O)[C@@]12OC(C)(C)O[C@@H]1C[C@H]1[C@@H]3C[C@H](C)C4=CC(=O)CC[C@]4(C)[C@H]3CC[C@@]12C; InChIKey YWMWIAVBBQGFEY-MTJPYDJLSA-N; synonyms 16alpha,17-Dihydroxy-6alpha-methylpregn-4-ene-3,20-dione cyclic acetal with acetone; KEGG C15280
17beta-Nitro-5alpha-androstane (cpd10972): formula C19H31NO2, charge 0, mass 305.0; SMILES C[C@]12CCCC[C@@H]1CC[C@@H]1[C@@H]2CC[C@]2(C)[C@@H]([N+](=O)[O-])CC[C@@H]12; InChIKey NEHHFSVRZKWSKW-KYQPOWKGSA-N; KEGG C15281
17beta-Hydroxyestr-5(10)-en-3-one acetate (cpd10973): formula C20H28O3, charge 0, mass 316.0; SMILES CC(=O)O[C@H]1CC[C@H]2[C@@H]3CCC4=C(CCC(=O)C4)[C@H]3CC[C@]12C; InChIKey JKSYUQKNAOZGAO-SLHNCBLASA-N; synonyms 19-Norandrost-5(10)-en-17beta-acetoxy-3-one; KEGG C15282
17beta-Hydroxy-5alpha-androstan-3-one cyclohexanecarboxylate (cpd10974): formula C26H40O3, charge 0, mass 400.0; SMILES C[C@]12CCC(=O)C[C@@H]1CC[C@@H]1[C@@H]2CC[C@]2(C)[C@@H](OC(=O)C3CCCCC3)CC[C@@H]12; InChIKey YOVFVQWNQMEMNF-LVYWIKMTSA-N; KEGG C15283
6beta-Hydroxytestosterone diacetate (cpd10975): formula C23H32O5, charge 0, mass 388.0; SMILES CC(=O)O[C@H]1CC[C@H]2[C@@H]3C[C@@H](OC(C)=O)C4=CC(=O)CC[C@]4(C)[C@H]3CC[C@]12C; InChIKey UIYVZBDIGKEIAK-XZUVIMIXSA-N; synonyms 6beta,17beta-Dihydroxyandrost-4-en-3-one diacetate; KEGG C15284
U6952 (cpd10976): formula C20H34O3, charge 0, mass 322.0; SMILES C[C@]12CC[C@H](O)C[C@@H]1CC[C@@H]1[C@@H]2[C@@H](O)C[C@@]2(C)[C@H]1CC[C@]2(C)O; InChIKey DKUUGJBEWAAWFQ-GABTWMSCSA-N; synonyms 17alpha-Methyl-5alpha-androstane-3beta,11beta,17beta-triol; KEGG C15285
4beta,5beta-Epoxytestosterone (cpd10977): formula C19H28O3, charge 0, mass 304.0; SMILES C[C@]12CC[C@H]3[C@@H](CC[C@]45O[C@H]4C(=O)CC[C@]35C)[C@@H]1CC[C@@H]2O; InChIKey FNRMBSNOUHBOND-CTPLVLMWSA-N; synonyms 4beta,5-Epoxy-17beta-hydroxy-5beta-androstan-3-one; KEGG C15286
11beta,17beta-Dihydroxy-17alpha-methylandrosta-1,4-dien-3-one (cpd10978): formula C20H28O3, charge 0, mass 316.0; SMILES C[C@]12C=CC(=O)C=C1CC[C@@H]1[C@@H]2[C@@H](O)C[C@@]2(C)[C@H]1CC[C@]2(C)O; InChIKey JYSKGJQTRZNVIX-OWLVHUDESA-N; KEGG C15287
5alpha-Androstane-11beta,17beta-diol (cpd10979): formula C19H32O2, charge 0, mass 292.0; SMILES C[C@]12CCCC[C@@H]1CC[C@@H]1[C@@H]2[C@@H](O)C[C@]2(C)[C@@H](O)CC[C@@H]12; InChIKey MGZZPWXYQSLHGQ-YISWTCPOSA-N; KEGG C15288
16alpha,17beta-Dihydroxyandrost-4-en-3-one dipropionate (cpd10980): formula C25H36O5, charge 0, mass 416.0; SMILES CCC(=O)O[C@@H]1C[C@H]2[C@@H]3CC=C4CC(=O)CC[C@]4(C)[C@H]3CC[C@]2(C)[C@H]1OC(=O)CC; InChIKey DYJKMSMPQQCSKT-ZJASCOGOSA-N; KEGG C15289
2alpha-Hydroxytestosterone dipropionate (cpd10981): formula C25H36O5, charge 0, mass 416.0; SMILES CCC(=O)O[C@H]1CC[C@H]2[C@@H]3CC=C4CC(=O)[C@H](OC(=O)CC)C[C@]4(C)[C@H]3CC[C@]12C; InChIKey RYBHBAYZXCCDRP-QEALOGQNSA-N; synonyms 2alpha,17beta-Dihydroxyandrost-4-en-3-one dipropionate; KEGG C15290
6alpha-Hydroxycortisol (cpd10982): formula C21H30O6, charge 0, mass 378.0; SMILES C[C@]12CCC(=O)C=C1[C@@H](O)C[C@@H]1[C@@H]2[C@@H](O)C[C@@]2(C)[C@H]1CC[C@]2(O)C(=O)CO; InChIKey GNFTWPCIRXSCQF-HVIRSNARSA-N; synonyms 6alpha,11beta,17,21-Tetrahydroxypregn-4-ene-3,20-dione; KEGG C15291
A-Nor-5alpha-cholestan-2-one (cpd10983): formula C26H44O, charge 0, mass 372.0; SMILES CC(C)CCC[C@@H](C)[C@H]1CC[C@H]2[C@@H]3CC[C@H]4CC(=O)C[C@]4(C)[C@H]3CC[C@]12C; InChIKey YPDLLJYJSWXQMO-QIIFCYCGSA-N; KEGG C15292
9(11)-Dehydrotestosterone (cpd10984): formula C19H26O2, charge 0, mass 286.0; SMILES C[C@]12CCC(=O)C=C1CC[C@@H]1C2=CC[C@]2(C)[C@@H](O)CC[C@@H]12; InChIKey IUFOPOQNYKRRML-FQQAFBJJSA-N; synonyms 17beta-Hydroxyandrosta-4,9(11)-dien-3-one; KEGG C15293
N-Methylindolo[3,2-b]-5alpha-cholest-2-ene (cpd10985): formula C34H51N, charge 0, mass 473.0; SMILES CC(C)CCC[C@@H](C)[C@H]1CC[C@H]2[C@@H]3CC[C@H]4Cc5c(c6ccccc6n5C)C[C@]4(C)[C@H]3CC[C@]12C; InChIKey SFOFIYGIGSPKJY-ZYHVJHMZSA-N; synonyms 1'-Methyl-1'H-5alpha-cholest-2-eno[3,2-b]indole; KEGG C15294
16-Oxoestradiol 3-methyl ether (cpd10986): formula C19H24O3, charge 0, mass 300.0; SMILES COc1ccc2c(c1)CC[C@@H]1[C@@H]2CC[C@]2(C)[C@@H](O)C(=O)C[C@@H]12; InChIKey HYTUXCLDWATLGA-SMYFESCOSA-N; synonyms 17beta-Hydroxy-3-methoxyestra-1,3,5(10)-trien-16-one; KEGG C15295